Free fatty acids may regulate the expression of 11Beta-hydroxysteroid dehydrogenase type 1 in the liver of high-fat diet golden hamsters through the ERS-CHOP-C/EBPA signaling pathway
Free fatty acids may regulate the expression of 11β-hydroxysteroid dehydrogenase type 1 in the liver of high-fat diet golden hamsters through the ERS-CHOP-C/EBPα signaling pathway. Dandan Liu, et al. Lipids Health Dis. 2025;24(NA). PMC11806826, F12

Free fatty acids may regulate the expression of 11β-hydroxysteroid dehydrogenase 1 in liver of high-fat fed golden hamsters through ERS-CHOP-C/ EBP-α signaling pathway

Automatic matches of the figure's words to Homo sapiens gene names (unchecked): CD36, FAT1, HSPA5, DDIT3, EBP, GLB1, SH3D19, CEBPA
